Omega-hydroxyceramide transacylase (gene PNPLA1, UniProt Q8N8W4, HMDBP12094); also called Patatin-like phospholipase domain-containing protein 1

Organism: Homo sapiens
EC: 2.3.1.296
Specific function: Omega-hydroxyceramide transacylase involved in the synthesis of omega-O-acylceramides (esterified omega-hydroxyacyl-sphingosine; EOS), which are extremely hydrophobic lipids involved in skin barrier formation (PubMed:27751867, PubMed:28248318). Catalyzes the last step of the synthesis of omega-O-acylceramides by transferring linoleic acid from triglycerides to an omega-hydroxyceramide (PubMed:27751867, PubMed:28248318). Omega-O-acylceramides, are required for the biogenesis of lipid lamellae in the stratum corneum and the formation of the cornified lipid envelope which are essential for the epidermis barrier function (PubMed:22246504, PubMed:27751867, PubMed:28248318). These lipids also play a role in keratinocyte differentiation (By similarity). May also act on omega-hydroxylated ultra-long chain fatty acids (omega-OH ULCFA) and acylglucosylceramides (GlcEOS) (By similarity).

Associated metabolites
Diacylglycerol

Gene Ontology
Biological process: omega-hydroxyceramide biosynthetic process; ceramide biosynthetic process; lipid homeostasis; triglyceride catabolic process
Cellular component: cytoplasm; lipid particle; membrane
Molecular function: omega-hydroxyceramide transacylase activity; structural constituent of skin epidermis; transferase activity, transferring acyl groups other than amino-acyl groups; triglyceride lipase activity

References
PMID 14574404, PMID 14702039, PMID 15489334, PMID 16799181, PMID 22246504, PMID 27751867, PMID 28248300, PMID 28248318, PMID 24344921